Automatic matches of the figure's words to Homo sapiens gene names (unchecked): TLR2, RAC1, TOLLIP, TIRAP, TLR6, FADD, LPP, TAB2, TRAF6, CD40, PDC, CTSK, CPO, IRF3, TRAF3, TLR3, MYD88

Caption: . The shared toll-like receptor signaling pathway on RA and SLE, red indicates disease-related genes.
Paper: The shared and specific mechanism of four autoimmune diseases. Meiwei Luan, et al. Oncotarget. 2017 Dec 12;8(65):108355-108374. PMC5752449, F4
Pathway figure: Shared and specific mechanism of four autoimmune diseases
